Mtmr9 (MGI:MGI:2442842)
GO-CAM causal activity model. Organism: Mus musculus.

Annotated activities:
- Mtmr9 has enzyme regulator activity [PMID 12890864]
- Mtmr9 has protein binding; input Mtmr7 [PMID 12890864]